UMP biosynthesis via salvage pathway in Burkholderia orbicola (strain MC0-3)

Class: Pyrimidine metabolism

Sub-pathway: UMP from uracil
Step 1 of 1: Uracil phosphoribosyltransferase, gene upp (Bcenmc03_2316), UniProt B1JW40, EC 2.4.2.9
  UMP + diphosphate = 5-phospho-alpha-D-ribose 1-diphosphate + uracil [RHEA:13017]
  Cofactors: Mg(2+)
  Regulation: Allosterically activated by GTP.
  Evidence for the pathway: by sequence model
